Data on one enzyme class from the literature (BRENDA) (part 1 of 4)
Reaction: ATP + 5'-dephospho-DNA = ADP + 5'-phospho-DNA
Reaction and mechanism in Tequatrovirus T4: ATP + 5'-dephospho-DNA = ADP + 5'-phospho-DNA (5 amino acids, Lys15, Ser116, Asp35, Arg38, and Arg126, comprise the 5'-kinase active site, structure-activity relationships) [Wang 2002]; ATP + 5'-dephospho-DNA = ADP + 5'-phospho-DNA (reaction mechanism) [Caldecott 2002]; ATP + 5'-dephospho-DNA = ADP + 5'-phospho-DNA (structure of the active sites for 5'-polynucleotide kinase and 3'phosphatase activity of the bifunctional enzyme, substrate binding mechanism) [Caldecott 2002]
Natural substrates and products in Tequatrovirus T4: ATP + 5'-dephospho-DNA <=> ADP + 5'-phospho-DNA [Maunders 1993, Lillehaug 1976, Freschauf 2009]; in vivo role is possibly in maintaining DNA or RNA in the 5'-phosphorylated 3'-hydroxylated state which is the substrate for many reactions such as ligation and packaging [Maunders 1993]; ATP + 5'-dephospho-DNA -> ADP + 5'-phospho-DNA [Novogrodsky 1966a, Panet 1973, Nichols 1978, Lillehaug 1978, Soltis 1982, Caldecott 2002, Song 2009, Das 2013a, Ma 2013, Tao 2015, Hou 2014, Wang 2014, Zhou 2015, Strazdaite-Zieliene 2014, Zhang 2013, Chen 2013, Lian 2015, Feng 2018]; ATP + 5'-dephospho-RNA -> ADP + 5'-phospho-RNA (involved in repair of broken RNA termini) [Wang 2002, Caldecott 2002]; ATP + 5'-dephospho-RNA -> ADP + 5'-phospho-RNA [Durand 2012, Strazdaite-Zieliene 2014]; the enzyme catalyzes the phosphorylation of the 5'-hydroxyl terminus and the dephosphorylation of the 3'-phosphate terminus of DNA [Ma 2013]; the enzyme catalyzes both, the phosphorylation of 5-hydroxyl termini and the hydrolysis of 3-phosphomonoesters and 2,3-cyclic phosphodiesters of polynucleotides [Strazdaite-Zieliene 2014]
Substrates and products in Tequatrovirus T4: ATP + 5'-dephospho-DNA -> ADP + 5'-phospho-DNA (double stranded DNA; product: excess ADP will cause the reverse reaction to be favored) [Maunders 1993]; ATP + 5'-dephospho-DNA <=> ADP + 5'-phospho-DNA (double stranded DNA; product: excess ADP will cause the reverse reaction to be favored) [Maunders 1993]; ATP + 5'-dephospho-DNA -> ADP + 5'-phospho-DNA (large DNA fragments released by nuclease treatment; product: excess ADP will cause the reverse reaction to be favored) [Maunders 1993]; ATP + 5'-dephospho-DNA <=> ADP + 5'-phospho-DNA (large DNA fragments released by nuclease treatment; product: excess ADP will cause the reverse reaction to be favored) [Maunders 1993]; ATP + 5'-dephospho-DNA -> ADP + 5'-phospho-DNA (single stranded DNA; product: excess ADP will cause the reverse reaction to be favored) [Maunders 1993]; ATP + 5'-dephospho-DNA <=> ADP + 5'-phospho-DNA (single stranded DNA; product: excess ADP will cause the reverse reaction to be favored) [Maunders 1993]; ATP + 5'-dephospho-RNA -> ADP + 5'-phospho-RNA [Maunders 1993, Novogrodsky 1966a, Nichols 1978, Wang 2002, Caldecott 2002]; ATP + deoxynucleoside 3'-phosphate -> ADP + deoxynucleoside 3',5'-diphosphate [Maunders 1993, Lillehaug 1977]; ATP + nucleoside-3'-monophosphate -> ADP + nucleoside-3',5'-diphosphate [Maunders 1993]; ATP + oligonucleotides -> ADP + oligonucleotide 5'-phosphate [Maunders 1993]; ATP + synthetic oligonucleotide -> ADP + oligonucleotide 5'-phosphate [Maunders 1993, Wang 2002]; dATP + 5'-dephospho-DNA -> dADP + 5'-phospho-DNA [Maunders 1993]; enzyme also has DNA 3'-phosphatase activity [Maunders 1993, Soltis 1982, Wang 2002]; TTP + 5'-dephospho-DNA -> TDP + 5'-phospho-DNA [Maunders 1993]; UTP + 5'-dephospho-DNA -> UDP + 5'-phospho-DNA [Maunders 1993]; ATP + 5'-dephospho-DNA -> ADP + 5'-phospho-DNA (micrococcal-nuclease-treated calf thymus DNA) [Novogrodsky 1966a, Nichols 1978]; ATP + 5'-dephospho-DNA <=> ADP + 5'-phospho-DNA (double stranded DNA) [Lillehaug 1976]; substrate specificity [Lillehaug 1976]; ATP + 5'-dephospho-DNA -> ADP + 5'-phospho-DNA [Lillehaug 1977, Petrousseva 2003, Song 2009]; ATP + 5'-dephospho-DNA -> ADP + 5'-phospho-DNA (single stranded DNA) [Nichols 1978]; ATP + 5'-dephospho-DNA <=> ADP + 5'-phospho-DNA [Lillehaug 1978]; ATP + synthetic oligonucleotide -> ADP + oligonucleotide 5'-phosphate (oligo dpT(pT)9) [Lillehaug 1978]; ATP + synthetic oligonucleotide -> ADP + oligonucleotide 5'-phosphate (oligodeoxynucleotides of chain length less than approximately 10-12 residues) [Lillehaug 1978]
Substrates and products in Tequatrovirus T4: beta,gamma-imidoadenylyl 5'-triphosphate + 5'-phospho-DNA => beta,gamma-imidoadenylyl 5'-tetraphosphate + 5'-dephospho-DNA (ATP analog, inhibitory, competitive against ATP) [Lillehaug 1978]; beta,gamma-imidoadenylyl 5'-triphosphate + 5'-phospho-DNA => beta,gamma-imidoadenylyl 5'-tetraphosphate + 5'-dephospho-DNA (is no substrate in the forward reaction but can replace ADP and ATP in the reverse reaction) [Lillehaug 1978]; ATP + 5'-dephospho-DNA -> ADP + 5'-phospho-DNA (preference for single stranded termini due to the narrow tunnel formation of the active site that can only bind slim molecules) [Caldecott 2002]; poorly active on recessed termini within duplex DNA [Caldecott 2002]; ATP + (AG)10GGCCC-fluorescein -> (not stated) [Song 2009]; ATP + (AG)10GGCCC-tetramethylrhodamine -> (not stated) [Song 2009]; ATP + GGGCC(AG)10GGCCC-fluorescein -> (not stated) [Song 2009]; ATP + GGGCC(AG)10GGCCC-tetramethylrhodamine -> (not stated) [Song 2009]; ATP + GGGCC(AG)12GGCCC-fluorescein -> (not stated) [Song 2009]; ATP + GGGCC(AG)8GGCCC-fluorescein -> (not stated) [Song 2009]; ATP + GGGGC(AG)10GCCCC-fluorescein -> (not stated) [Song 2009]; ATP + GGGGC(AG)10GCCCC-tetramethylrhodamine -> (not stated) [Song 2009]; ATP + GGGGG(AG)10CCCCC-fluorescein -> (not stated) [Song 2009]; ATP + GGGGG(AG)10CCCCC-tetramethylrhodamine -> (not stated) [Song 2009]; the enzyme also has RNA 2'-phosphatase activity that requires Asp165 and Asp167 [Das 2013a]; ATP + 3'-carboxyfluorescein-labeled DNA/complementary DNA hybrid -> ? [Tao 2015]; ATP + magnetite microspheres coated with TiO2-DNA complex -> ? [Wang 2014]; ATP + 5'-CCTAACCCTTTCTTTCTTTTCAGGGTTAGGGTTAGGGTTAGGG-3' -> ? [Zhou 2015]; ATP + 5'-CACTGTAACTGATCCTGCCGCTATG-3' -> ? [Zhang 2013]; ATP + 5'-CATAGCGGCAGGATCAGTTACAGTG-3' -> ? [Zhang 2013]; ATP + 5'-GGCAACAT -> ? [Chen 2013]; the enzyme shows low activity with ADP, AMP, UTP, GTP, and CTP [Chen 2013]; ATP + 5'-CTGGCGCTTGATGGTATTTTTACCATCAAGCGCCAG-3' -> ? [Lian 2015]; ATP + 5'-CGAGGCTGCACT-BHQ2-3' -> ADP + 5'-phospho-CGAGGCTGCACT-BHQ2-3' [Zhang 2016]; ATP + swing arm I -> ADP + 5'-phospho-swing arm I [Feng 2018]
Cofactors in Tequatrovirus T4: ADP (reverse reaction) [Maunders 1993, Lillehaug 1976]; ATP (dependent on) [Maunders 1993, Novogrodsky 1966a, Panet 1973, Lillehaug 1976, Lillehaug 1977, Nichols 1978, Lillehaug 1978, Soltis 1982]; dATP [Maunders 1993]; TDP [Maunders 1993]; TTP [Maunders 1993]; UDP [Maunders 1993]; UTP [Maunders 1993]; ATP (stabilizes the enzyme in an oligomeric state) [Lillehaug 1977]; ATP [Song 2009, Freschauf 2009]; ATP (the ATP binding site is defined by the Walker A (P-loop) and B motifs conserved in various kinases, as well as an Asp residue that activates the 5'-OH for attack on the ATP gamma-phosphate) [Weinfeld 2011]
Metals and ions in Tequatrovirus T4: K+ (KCl stimulates at low concentrations, inhibits at high concentrations) [Maunders 1993]; Mg2+ (required) [Maunders 1993, Novogrodsky 1966a]; Mg2+ (optimal concentration is 10 mM) [Maunders 1993]; Mg2+ (optimal concentration at pH optimum 7.6 is 10 mM) [Maunders 1993]; Mn2+ (can partially replace Mg2+ in activation) [Maunders 1993]; Mn2+ (at 3.3 mM 50% of the activity with 10 mM Mg2+) [Maunders 1993]; Na+ (stimulates activity towards single stranded substrates, inhibitory to some duplexes) [Maunders 1993]; Mg2+ [Nichols 1978, Lillehaug 1978, Soltis 1982, Freschauf 2009]; Mg2+ (20 mM used in assay conditions) [Feng 2018]
Activators (+) in Tequatrovirus T4: polyamines (stimulate) [Maunders 1993]; Polyethylene glycol (4-10%, stimulates) [Maunders 1993]; spermidine (stimulates) [Maunders 1993]; sulfhydryl reagents (essential for activity, maximal activity with 5 mM DTT, less stimulation with 2-mercaptoethanol and glutathione) [Maunders 1993]; spermine (little influence) [Lillehaug 1976]; spermine (stabilizes the enzyme in an oligomeric state) [Lillehaug 1977]
Inhibitors (-) in Tequatrovirus T4: diphosphate [Maunders 1993, Wang 2002]; KCl (KCl stimulates at low concentrations, inhibits at high concentrations) [Maunders 1993]; NaCl (stimulates activity towards single stranded substrates, inhibitory with some duplexes) [Maunders 1993]; NH4+ [Maunders 1993]; phosphate [Maunders 1993]; chloramphenicol (inhibits the formation of enzyme in cells cotransfected with bacteriophage and chloramphenicol) [Novogrodsky 1966a]; Cibacron blue F3GA (chromophore of blue dextran, inhibition is competitive to single stranded DNA, noncompetitive with respect to ATP) [Nichols 1978]; beta,gamma-imidoadenylyl 5'-tetraphosphate (ATP analog, competitive against ATP, noncompetitive against 5'-OH-DNA, serves as substrate for the reverse reaction only) [Lillehaug 1978]; 2-(1-hydroxyundecyl)-1-(4-nitrophenylamino)-6-phenyl-6,7a-dihydro-1H-pyrrolo[3,4-b]pyridine-5,7(2H,4aH)-dione (A12B4C3) [Freschauf 2009]; ADP [Tao 2015, Chen 2013, Lian 2015, Feng 2018]; ammonium sulfate [Tao 2015, Chen 2013]; disodium hydrogen phosphate [Tao 2015, Chen 2013]; (NH4)2SO4 [Wang 2014, Zhou 2015, Lian 2015, Feng 2018]; EDTA [Wang 2014, Zhou 2015]; Na2HPO4 [Wang 2014, Zhou 2015, Lian 2015]; heparin [Ma 2016]; (NH4)2SO4 strong inhibition [Zhang 2016]; ADP strong inhibition [Zhang 2016]
Ki in Tequatrovirus T4: 3 mM for beta,gamma-imidoadenylyl 5'-tetraphosphate (versus ATP, pH 8.0, 35°C, independent of pH-value) [Lillehaug 1978]; 11 mM for beta,gamma-imidoadenylyl 5'-tetraphosphate (versus 5'-OH-DNA, pH 8.0, 35°C, independent of pH-value) [Lillehaug 1978]
IC50 in Tequatrovirus T4: 0.07 mM for ADP (at pH 7.0 and 37°C) [Chen 2013]; for heparin (IC50 value is 0.00017 mg/ml, 37°C, pH 7.2) [Ma 2016]; 0.83 mM for ADP (at pH 8.0 and 37°C) [Feng 2018]; 7.42 mM for (NH4)2SO4 (at pH 8.0 and 37°C) [Feng 2018]
KM in Tequatrovirus T4: 0.004 mM for ATP (phosphate exchange reaction between nucleotides, forward reaction, pH 7.6, 37°C) [Maunders 1993]; 0.0076 mM for 5'-OH-DNA (large DNA fragments released by nuclease treatment, pH 7.6, 37°C) [Maunders 1993]; 0.013-0.14 mM for ATP (depending on DNA acceptor, pH 7.6, 37°C) [Maunders 1993]; 0.0222-0.143 mM for oligonucleotides (depending on the 5'-base and the length of the oligonucleotide, pH 7.6, 37°C) [Maunders 1993]; 0.2 mM for ADP (dephosphorylation of single-stranded oligonucleotides, pH 7.6, 37°C) [Maunders 1993]; 0.2 mM for ADP (phosphate exchange reaction between nucleotides, reverse reaction, pH 7.6, 37°C) [Maunders 1993]; 0.0065 mM for 5'-OH-DNA (pH 7.4, 37°C) [Nichols 1978]; 0.065 mM for ATP (pH 7.4, 37°C) [Nichols 1978]; 0.0027 mM for 5'-OH-DNA (wild-type, pH 7.6, 37°C) [Soltis 1982]; 0.0031 mM for 5'-OH-DNA (mutant pseT 1, pH 7.6, 37°C) [Soltis 1982]; 0.0045 mM for 5'-OH-DNA (mutant pseT 47, pH 7.6, 37°C) [Soltis 1982]; 0.152 mM for ATP (mutant pseT 1, pH 7.6, 37°C) [Soltis 1982]; 0.171 mM for ATP (mutant pseT 47, pH 7.6, 37°C) [Soltis 1982]; 0.188 mM for ATP (wild-type, pH 7.6, 37°C) [Soltis 1982]
Specific activity in Tequatrovirus T4: 30-40 µmol/min/mg (commercial preparation) [Maunders 1993]; 0.53 µmol/min/mg (purified enzyme) [Novogrodsky 1966a]; 0.393 µmol/min/mg (purified enzyme) [Nichols 1978]; 5.67 µmol/min/mg (purified wild-type) [Soltis 1982]; 7 µmol/min/mg (purified mutant pseT 1) [Soltis 1982]
Function in Tequatrovirus T4: molecular architecture of the enzyme, overview. The phage PNK DNA binding cleft forms a narrow channel leading to the conserved catalytic aspartic acid residue that accommodates single-stranded, but not double-stranded, substrates. Mechanisms of single-strand break and double-strand break repairs, overview [Weinfeld 2011]; physiological function (polynucleotide kinase/phosphatase is an essential enzyme for the repair of damaged DNA termini. PNKP possesses both 5'-kinase and 3'-phosphatase activities that are frequently required for processing of single- and double-strand break termini) [Weinfeld 2011]; physiological function (degradation of RegB-cleaved mRNAs depends on a functional T4 polynucleotide kinase/phosphatase. PNK controls the decay of early transcripts predominantly from their 5'-termini. The 5'-OH produced by RegB cleavage is phosphorylated by the kinase activity of PNK. When the 5'-OH RNA end generated by RegB is not phosphorylated by PNK, the attack by RNases E and G is blocked or decreased over a distance of about 300 nt from the RegB site. But after PNK has modified the 5'-terminus and RNase G (or E) has cut at secondary sites, the new 5'-monophosphorylated RNA ends can presumably activate RNases E and G in cascade. The PNK-dependent pathway of degradation becomes effective 5 min postinfectio. The T4 PNK also has a role during normal phage development) [Durand 2012]; physiological function (posphorylation and dephosphorylation of DNA by polynucleotide kinase has an important role in DNA damage repair, replication, and recombination) [Ma 2013]
Variants in Tequatrovirus T4: natural mutants pseT 1 and pseT 47, the first shows no 3'-phosphatase activity, but normal polynucleotide kinase activity, the second shows very little 3'-phosphatase activity, but no polynucleotide kinase activity, expression in Escherichia coli [Soltis 1982]; D165A (site-directed mutagenesis, increased activity compared to the wild-type, no 3'-phosphatase activity remaining) [Wang 2002]; D180A (site-directed mutagenesis, slightly higher activity than the wild-type, reduced 3'-phosphatase activity) [Wang 2002]; D250A (site-directed mutagenesis, increased activity compared to the wild-type , reduced 3'-phosphatase activity) [Wang 2002]; D254A (site-directed mutagenesis, increased activity compared to the wild-type, nearly no 3'-phosphatase activity remaining) [Wang 2002]; D278A (site-directed mutagenesis, increased activity compared to the wild-type, no 3'-phosphatase activity remaining) [Wang 2002]; K125A (site-directed mutagenesis, slightly higher activity than the wild-type) [Wang 2002]; R122A (site-directed mutagenesis, slightly higher activity than the wild-type, reduced 3'-phosphatase activity) [Wang 2002]; R126A (site-directed mutagenesis, highly reduced activity) [Wang 2002]; R176A (site-directed mutagenesis, increased activity compared to the wild-type, highly reduced 3'-phosphatase activity) [Wang 2002]; R213A (site-directed mutagenesis, increased activity compared to the wild-type, no 3'-phosphatase activity remaining) [Wang 2002]; R246A (site-directed mutagenesis, increased activity compared to the wild-type, highly reduced 3'-phosphatase activity) [Wang 2002]; R279A (site-directed mutagenesis, increased activity compared to the wild-type, highly reduced 3'-phosphatase activity) [Wang 2002]; R36A (site-directed mutagenesis, similar activity than the wild-type) [Wang 2002]; R38A (site-directed mutagenesis, highly reduced activity, reduced 3'-phosphatase activity) [Wang 2002]; S84A (site-directed mutagenesis, slightly lower activity than the wild-type, reduced 3'-phosphatase activity) [Wang 2002]; G14D (the mutation impairs the 5`-kinase activity of the enzyme in vivo as well as in vitro and leads to diminished processing at secondary sites of several RegB-cleaved transcripts) [Strazdaite-Zieliene 2014]; R229H (the mutant shows slightly reduced wild type activity) [Strazdaite-Zieliene 2014]
Subunits in Tequatrovirus T4: tetramer (4 * 33000, SDS-PAGE) [Maunders 1993, Panet 1973]; tetramer (4 * 33200, analytical ultracentrifugation) [Maunders 1993]; each monomer contains 2 SH-groups, one of which is more buried [Lillehaug 1977]; high ionic strength, e.g. 0.1 M KCl, spermine, ATP and thymidine 3'-monophosphate are essential to stabilize the enzyme in an oligomeric state [Lillehaug 1977]; tetramer (4 * 33000, sedimentation analysis and amino acid sequence determination) [Lillehaug 1977]; enzyme consists of 2 domains of approximately equal size, separated by a flexible loop into N-terminal half, harboring the 5'-polynucleotide kinase activity, and C-terminal half, harboring the 3'-phosphatase activity, quartenary structure [Caldecott 2002]; tetramer [Caldecott 2002]; PNKP is a multi-domain enzyme that consists of an N-terminal forkhead-associated domain and a C-terminal catalytic domain composed of fused phosphatase and kinase subdomains. The forkhead-associated domain is linked to the catalytic domain through a flexible polypeptide segment and acts to selectively bind acidic casein kinase 2-phosphorylated regions in XRCC1 and XRCC4, which are key scaffolding proteins in the repair of DNA single and double strand breaks, respectively. Two catalytic active sites are positioned on the same side of the protein [Weinfeld 2011]
Molecular weight in Tequatrovirus T4: 33000 Da (4 * 33000, SDS-PAGE) [Maunders 1993, Panet 1973]; 33200 Da (4 * 33200, analytical ultracentrifugation) [Maunders 1993]; 140000 Da (gel filtration) [Maunders 1993, Panet 1973]; 33000 Da (4 * 33000, sedimentation analysis and amino acid sequence determination) [Lillehaug 1977]
pH optimum in Tequatrovirus T4: 6.2 (imidazole buffer) [Maunders 1993]; 7.6 (Tris buffer) [Maunders 1993]; 6 (assay at) [Novogrodsky 1966a]; 7.4 (assay at) [Nichols 1978]; 8 (assay at) [Lillehaug 1978]; 7.6 (assay at) [Soltis 1982]; 7.4 (activity assay) [Freschauf 2009]
pH range in Tequatrovirus T4: 7.4-8 (forward reaction, optimal range) [Maunders 1993]
Temperature optimum in Tequatrovirus T4: 37 °C [Maunders 1993]; 38 °C (assay at) [Novogrodsky 1966a]; 37 °C (assay at) [Nichols 1978, Soltis 1982]; 35 °C (assay at) [Lillehaug 1978]; 37 activity assay [Song 2009]; 37 °C (activity assay) [Freschauf 2009]
Temperature range in Tequatrovirus T4: 37 °C (0°C: about 7% of activity maximum, 37°C: activity maximum, bacteriophage T4 enzyme) [Maunders 1993]
Thermal stability in Tequatrovirus T4: 25 °C (marked temperature lability in absence of substrate) [Maunders 1993, Novogrodsky 1966a]; 37 °C (15 min, 77% loss of activity) [Maunders 1993, Novogrodsky 1966a]; 45 °C (5 min, 92% loss of activity) [Maunders 1993]; 45 °C (5 min, loss of 94% activity with substrate DNA and 91% activity with substrate RNA) [Novogrodsky 1966a]
Stability in Tequatrovirus T4: freezing and thawing reduces activity after 1 cycle by 60% [Maunders 1993, Novogrodsky 1966a]; high ionic strength, 0.1 M KCl, spermine, ATP and thymidine 3'-monophosphate stabilize the oligomeric structure [Lillehaug 1977]; high ionic strength, e.g. 0.1 M KCl, spermine, ATP and thymidine 3'-monophosphate are essential to stabilize the enzyme in an oligomeric state [Lillehaug 1977]
Storage in Tequatrovirus T4: -20°C, 50 mM Tris-HCl, pH 7.5, 25 mM KCl, 1 mM DTT, 0.1 mM EDTA, 0.001 mM ATP, 50% glycerol, stable for up to 18 months [Maunders 1993]
Crystal structure in Tequatrovirus T4: crystals soaked with DNA oligonucleotides [Eastberg 2004]
Cloning in Tequatrovirus T4: expressed in Escherichia coli BL21(DE3) cells [Das 2013a]; expressed in Escherichia coli C41(DE3) cells [Strazdaite-Zieliene 2014]
Purification in Tequatrovirus T4: to near homogeneity [Nichols 1978]; 2 mutant forms pseT 1 and pseT 47 [Soltis 1982]; Ni-agarose column chromatography, and gel filtration [Das 2013a]; His-Spin Protein Miniprep column chromatography, and gel filtration [Strazdaite-Zieliene 2014]
Application in Tequatrovirus T4: synthesis (due to reversibility of the reaction, the bacteriophage can be utilized for exchange of labeled phosphate groups between 2 substrates) [Maunders 1993]; biotechnology (application in DNA and RNA sequencing) [Lillehaug 1977]; synthesis (enzyme is an important tool in the synthesis of genes corresponding to yeast alanine tRNAand to precursor tyrosine tRNA of Escherichia coli) [Lillehaug 1977]; synthesis (production of beta,gamma-imidoadenylyl 5'-tetraphosphate by using beta,gamma-imidoadenylyl 5'-triphosphate as substrate in the reverse reaction) [Lillehaug 1978]; synthesis (synthesis of photoreactive oligonucleotides, containing active groups at the 5'-end phosphate, as tools for photoaffinity modification of DNA-metabolizing enzymes and factors, utilization of gamma-substituted ATP derivatives) [Petrousseva 2003]; analysis a method for real-time monitoring of the activity and kinetics of T4 polynucleotide kinase by use of a singly fluorophore-labeled DNA-hairpin smart probe coupled with lambda exonuclease cleavage is described [Song 2009]; analysis (assay for the detection of T4 polynucleotide kinase/phosphatase activity based on a terminal transferase-aided photoinduced electron transfer strategy. The method is highly sensitive, the T4 PNKP detection limit is 0.01 U/ml) [Ma 2016]; analysis (fluorometric method for the determination of the activity of T4 polynucleotide kinase phosphatase PNKP. A partially doublestranded DNA substrate is dephosphorylated on addition of T4 PNKP to generate the long dsDNA, which acts as a template for synthesizing copper nanoclusters. The assay has an analytical range from 0.07 U/ml to 15 U/ml and a detection limit of 0.06 U/ml) [Zhang 2019]; analysis (label-free fluorescent assay for T4 polynucleotidekinase/phosphatase PNKP activity using poly(thymine)-templated fluorescent copper nanoparticles as a fluorescent indicator. A T-rich hairpin primer with a 3'-phosphoryl end, serves as both the substrate for T4 PNKP and DNA template for the formation of fluorescent copper nanoparticles. Upon hydrolysis by T4 PNKP, the resulting hairpin primer with a 3'-hydroxyl end is elongated to form a long double-strand product by DNA polymerase, which prohibits the formation of fluorescent copper nanoparticles) [Dong 2015]
KM (mM) in Tequatrovirus T4: 0.00056 GGGCC(AG)10GGCCC-fluorescein [Song 2009]
kcat (1/s) in Tequatrovirus T4: 198 GGGCC(AG)10GGCCC-fluorescein [Song 2009]
pH Optimum in Tequatrovirus T4: 8 activity assay [Song 2009]
IC50 (mM) in Tequatrovirus T4: 1.5 at pH 7.8 and 37°C Tequatrovirus T4 ADP 12.6 at pH 7.8 and 37°C Tequatrovirus T4 (NH4)2SO4 [Zhang 2016]

Enzyme: EC 2.7.1.78: polynucleotide 5'-hydroxyl-kinase.
Class: Transferases > Transferring phosphorus-containing groups > Phosphotransferases with an alcohol group as acceptor
Synonyms: 5' end-specific RNA/DNA kinase, 5' polynucleotide kinase, 5'-hydroxyl polynucleotide kinase, 5'-hydroxyl polyribonucleotide kinase, 5'-hydroxyl RNA kinase, 5'-OH polynucleotide kinase, ATP:5'-dephosphopolynucleotide 5'-phosphatase, cleavage and polyadenylation factor I subunit, CLP1, Clp1-like protein, DNA 5'-hydroxyl kinase, DNA kinase, HEAB, hPNKP, kinase (phosphorylating), polynucleotide 5'-hydroxyl, More, mPNKP, Nol9, PALF, PhoClp1, PNK, Pnk1, PNKP, polynucleotide 5'-hydroxyl kinase (phosphorylating), polynucleotide 5'-hydroxyl-kinase, polynucleotide kinase, polynucleotide kinase and aprataxin-like forkhead-associated, polynucleotide kinase-phosphatase, polynucleotide kinase/phosphatase, Rnl1, T4 PNK, T4 polynucleotide kinase, T4 polynucleotide kinase/phosphatase, tRNA endonuclease complex, TSEN
Protein in Tequatrovirus T4: from infected Escherichia coli; gene pseT [Maunders 1993]; from infected Escherichia coli [Novogrodsky 1966a, Panet 1973, Nichols 1978, Wang 2002]; studied in [Lillehaug 1976, Lillehaug 1977, Lillehaug 1978, Petrousseva 2003, Caldecott 2002, Freschauf 2009, Weinfeld 2011, Durand 2012, Das 2013a, Ma 2013, Tao 2015, Hou 2014, Wang 2014, Zhou 2015, Strazdaite-Zieliene 2014, Zhang 2013, Chen 2013, Lian 2015, Zhang 2016, Feng 2018]; from infected Escherichia coli; mutant forms, genes pseT 1 and pseT 47; gene pseT [Soltis 1982]; pseT (P06855) (trifunctional enzyme with 5-hydroxyl kinase, 3-phosphatese and 2,3-cyclic phosphodiesterase activities) [Eastberg 2004]; pseT (P06855) [Song 2009, Ma 2016, Zhang 2019, Dong 2015]
Names used in Tequatrovirus T4: enzyme also possesses a 3'-phosphatase activity [Maunders 1993, Soltis 1982, Wang 2002, Caldecott 2002]; PNK [Song 2009, Durand 2012, Ma 2013, Tao 2015, Hou 2014, Wang 2014, Zhou 2015, Strazdaite-Zieliene 2014, Zhang 2013, Chen 2013, Lian 2015, Zhang 2016, Feng 2018]; polynucleotide kinase [Song 2009, Ma 2013, Tao 2015, Hou 2014, Wang 2014, Zhou 2015, Zhang 2013, Chen 2013, Lian 2015, Zhang 2016, Feng 2018]; T4 polynucleotide kinase [Song 2009]; PNKP [Freschauf 2009, Weinfeld 2011, Das 2013a]; polynucleotide kinase/phosphatase [Freschauf 2009, Weinfeld 2011]; T4 PNK [Freschauf 2009, Durand 2012]; T4 polynucleotide kinase/phosphatase [Durand 2012]; polynucleotide kinase-phosphatase [Das 2013a]

References:
[Maunders 1993] Maunders, M.J. Polynucleotide kinase (EC 2.7.1.78) (1993), Methods Mol. Biol., 16, 343-357.
[Novogrodsky 1966a] Novogrodsky, A.; Hurwitz, J. The enzymatic phosphorylation of ribonucleic acid and deoxyribonucleic acid. I. Phosphorylation at 5-hydroxyl termini (1966), J. Biol. Chem., 241, 2923-2932.
[Panet 1973] Panet, A.; van de Sande, J.H.; Loewen, P.C.; Khorana, H.G.; Raae, A.J.; Lillehaug, J.R.; Kleppe, K. Physical characterization and simultaneous purification of bacteriophage T4 induced polynucleotide kinase, polynucleotide ligase, and deoxyribonucleic acid polymerase (1973), Biochemistry, 12, 5045-5050.
[Lillehaug 1976] Lillehaug, J.R.; Kleppe, R.K.; Kleppe, K. Phosphorylation of double-stranded DNAs by T4 polynucleotide kinase (1976), Biochemistry, 15, 1858-1865.
[Lillehaug 1977] Lillehaug, J.R. Physicochemical properties of T4 polynucleotide kinase (1977), Eur. J. Biochem., 73, 499-506.
[Nichols 1978] Nichols, B.P.; Lindell, T.D.; Stellwagen, E.; Donelson, J.E. A rapid purification of T4 polynucleotide kinase using Blue Dextran-Sepharose chromatography (1978), Biochim. Biophys. Acta, 526, 410-417.
[Lillehaug 1978] Lillehaug, J.R. Inhibition of T4 polynucleotide kinase by the ATP analog, beta, gamma-imidoadenylyl 5-triphosphate (1978), Biochim. Biophys. Acta, 525, 357-363.
[Soltis 1982] Soltis, D.A.; Uhlenbeck, O.C. Isolation and characterization of two mutant forms of T4 polynucleotide kinase (1982), J. Biol. Chem., 257, 11332-11339.
[Wang 2002] Wang, L.K.; Shuman, S. Mutational analysis defines the 5'-kinase and 3'-phosphatase active sites of T4 polynucleotide kinase (2002), Nucleic Acids Res., 30, 1073-1080.
[Petrousseva 2003] Petrousseva, I.O.; Safronov, I.V.; Komarova, N.I.; Kamynina, T.P.; Lavrik, O.I.; Khodyreva, S.N. A new approach to the synthesis of the 5'-end substituted oligonucleotides using T4 polynucleotide kinase and gamma-amides of ATP bearing photoreactive groups (2003), Dokl. Biochem. Biophys., 389, 114-117.
[Caldecott 2002] Caldecott, K.W. Polynucleotide kinase. A versatile molecule makes a clean break (2002), Structure, 10, 1151-1152.
[Eastberg 2004] Eastberg, J.H.; Pelletier, J.; Stoddard, B.L. Recognition of DNA substrates by T4 bacteriophage polynucleotide kinase (2004), Nucleic Acids Res., 32, 653-660.
[Song 2009] Song, C.; Zhao, M. Real-time monitoring of the activity and kinetics of T4 polynucleotide kinase by a singly labeled DNA-hairpin smart probe coupled with lambda exonuclease cleavage (2009), Anal. Chem., 81, 1383-1388.
[Freschauf 2009] Freschauf, G.K.; Karimi-Busheri, F.; Ulaczyk-Lesanko, A.; Mereniuk, T.R.; Ahrens, A.; Koshy, J.M.; Rasouli-Nia, A.; Pasarj, P.; Holmes, C.F.; Rininsland, F.; Hall, D.G.; Weinfeld, M. Identification of a small molecule inhibitor of the human DNA repair enzyme polynucleotide kinase/phosphatase (2009), Cancer Res., 69, 7739-7746.
[Weinfeld 2011] Weinfeld, M.; Mani, R.S.; Abdou, I.; Aceytuno, R.D.; Glover, J.N. Tidying up loose ends: the role of polynucleotide kinase/phosphatase in DNA strand break repair (2011), Trends Biochem. Sci., 36, 262-271.
[Durand 2012] Durand, S.; Richard, G.; Bontems, F.; Uzan, M. Bacteriophage T4 polynucleotide kinase triggers degradation of mRNAs (2012), Proc. Natl. Acad. Sci. USA, 109, 7073-7078.
[Das 2013a] Das, U.; Shuman, S. Mechanism of RNA 2,3-cyclic phosphate end healing by T4 polynucleotide kinase-phosphatase (2013), Nucleic Acids Res., 41, 355-365.
[Ma 2013] Ma, C.; Fang, H.; Wang, K.; Xia, K.; Chen, H.; He, H.; Zeng, W. Simultaneous detection of kinase and phosphatase activities of polynucleotide kinase using molecular beacon probes (2013), Anal. Biochem., 443, 166-168.
[Tao 2015] Tao, M.; Shi, Z.; Cheng, R.; Zhang, J.; Li, B.; Jin, Y. Highly specific fluorescence detection of T4 polynucleotide kinase activity via photo-induced electron transfer (2015), Anal. Biochem., 485, 18-24.
[Hou 2014] Hou, T.; Wang, X.; Liu, X.; Lu, T.; Liu, S.; Li, F. Amplified detection of T4 polynucleotide kinase activity by the coupled lambda exonuclease cleavage reaction and catalytic assembly of bimolecular beacons (2014), Anal. Chem., 86, 884-890.
[Wang 2014] Wang, G.; Chen, L.; He, X.; Zhu, Y.; Zhang, X. Detection of polynucleotide kinase activity by using a gold electrode modified with magnetic microspheres coated with titanium dioxide nanoparticles and a DNA dendrimer (2014), Analyst, 139, 3895-3900.
[Zhou 2015] Zhou, F.; Wang, G.; Shi, D.; Sun, Y.; Sha, L.; Qiu, Y.; Zhang, X. One-strand oligonucleotide probe for fluorescent label-free "turn-on" detection of T4 polynucleotide kinase activity and its inhibition (2015), Analyst, 140, 5650-5655.
[Strazdaite-Zieliene 2014] Strazdaite-Zieliene, Z.; Zajanckauskaite, A.; Kaliniene, L.; Meskys, R.; Truncaite, L. A mutation in the gene for polynucleotide kinase of bacteriophage T4 K10 affects mRNA processing (2014), Arch. Virol., 159, 327-331.
[Zhang 2013] Zhang, L.; Zhao, J.; Zhang, H.; Jiang, J.; Yu, R. Double strand DNA-templated copper nanoparticle as a novel fluorescence indicator for label-free detection of polynucleotide kinase activity (2013), Biosens. Bioelectron., 44, 6-9.
[Chen 2013] Chen, F.; Zhao, Y.; Qi, L.; Fan, C. One-step highly sensitive florescence detection of T4 polynucleotide kinase activity and biological small molecules by ligation-nicking coupled reaction-mediated signal amplification (2013), Biosens. Bioelectron., 47, 218-224.
[Lian 2015] Lian, S.; Liu, C.; Zhang, X.; Wang, H.; Li, Z. Detection of T4 polynucleotide kinase activity based on cationic conjugated polymer-mediated fluorescence resonance energy transfer (2015), Biosens. Bioelectron., 66, 316-320.
[Ma 2016] Ma, C.; Jin, S.; Wang, J.; Wang, K.; Liu, H.; Wu, K. A fluorescence-based assay for T4 polynucleotide kinase/phosphatase activity based on a terminal transferase-aided photoinduced electron transfer strategy (2016), Anal. Methods, 8, 1989-1994 .
[Zhang 2019] Zhang, X.; Liu, Q.; Jin, Y.; Li, B. Determination of the activity of T4 polynucleotide kinase phosphatase by exploiting the sequence-dependent fluorescence of DNA-templated copper nanoclusters (2019), Microchim. Acta, 186, 003 .
[Dong 2015] Dong, Z.; Zhang, L.; Qiao, M.; Ge, J.; Liu, A.; Li, Z. A label-free assay for T4 polynucleotide kinase/phosphatase activity and its inhibitors based on poly(thymine)-templated copper nanoparticles (2015), Talanta, 146, 253-258 .
[Zhang 2016] Zhang, H.; Zhao, Z.; Lei, Z.; Wang, Z. Sensitive detection of polynucleotide kinase activity by paper-based fluorescence assay with lambda exonuclease assistance (2016), Anal. Chem., 88, 11358-11363 .
[Feng 2018] Feng, C.; Wang, Z.; Chen, T.; Chen, X.; Mao, D.; Zhao, J.; Li, G. A dual-enzyme-assisted three-dimensional DNA walking machine using T4 polynucleotide kinase as activators and application in polynucleotide kinase assays (2018), Anal. Chem., 90, 2810-2815 .